Set: BREAKFIELD_PREDICTED_ATH-MIR169N
Species: Arabidopsis thaliana
Database: PlantGSEA
Description: Predicted targets of ath-miR169n according to Breakfield et al., Genome Research 2011.
Collection: other

Genes (12):
- NF-YA3 (nuclear factor Y, subunit A3)
- NF-YA8 (nuclear factor Y, subunit A8)
- AT3G19540 (glutamyl-tRNA (Gln) amidotransferase subunit A (DUF620))
- MIR169c (ncRNA)
- NF-YA10 (nuclear factor Y, subunit A10)
- NF-YA1 (nuclear factor Y, subunit A1)
- AT5G42120 (Concanavalin A-like lectin protein kinase family protein)
- AT2G17930 (Phosphatidylinositol 3- and 4-kinase family protein with FAT domain-containing protein)
- MIR169b (ncRNA)
- NF-YA5 (nuclear factor Y, subunit A5)
- NF-YA2 (nuclear factor Y, subunit A2)
- NF-YA9 (nuclear factor Y, subunit A9)
